MNXR171023: UDP-alpha-D-glucose:ginsenoside F1 6-O-glucosyltransferase

Reaction: (20S)-ginsenoside Rg1 + UDP + H(+) = UDP-alpha-D-glucose + (20S)-ginsenoside F1
Mass and charge balanced.
EC numbers: 2.4.1.366 (ginsenoside F1 6-O-glucosyltransferase); 2.4.1.367 (ginsenoside 6-O-glucosyltransferase); 2.4.1.dv

The same reaction in each source database:
- KEGG R12387 (UDP-alpha-D-glucose:ginsenoside F1 6-O-glucosyltransferase): UDP-glucose + Ginsenoside F1 <=> UDP + Ginsenoside Rg1
- MetaCyc RXN-19700: UDP-alpha-D-glucose + ginsenoside F1 => ginsenoside Rg1 + UDP + H+
- Rhea 58008: (20S)-ginsenoside F1 + UDP-alpha-D-glucose = (20S)-ginsenoside Rg1 + UDP + H(+)
- ModelSEED rxn41641: UDP-glucose + Ginsenoside F1 = UDP + Sanchinoside C1
